# OIP5
Organism: Homo sapiens
Identifier: O43482
Protein name: Protein Mis18-beta

Regulation collected from pathway and interaction resources:
- BRAF (Serine/threonine-protein kinase B-raf) acts on OIP5 [HPRD, PhosphoPoint, SPIKE; PMID 12620389, 17145710]
- RAF1 (RAF proto-oncogene serine/threonine-protein kinase) acts on OIP5 [HPRD, PhosphoPoint, SPIKE; PMID 12620389, 17145710]
- E2F4 (Transcription factor E2F4) induces transcription of OIP5 [ENCODE-proximal, HTRI, HTRIdb, ReMap, DoRothEA confidence B; PMID 11799066, 17531812]
- FOXP3 (Forkhead box protein P3) regulates transcription of OIP5 [HTRIdb; PMID 20554955]
- hsa-miR-139 targets the mRNA of OIP5 [miRTarBase; PMID 27916718]
- Binding partners, no direction known: C1orf94 [HuRI, IntAct; PMID 25416956, 32296183]; CEP170P1 [HINT, IntAct; PMID 33961781, 25416956]; FAM161B [HuRI, IntAct; PMID 32296183]; MIS18A [BioGRID, HINT, HuRI, IntAct, Lit-BM-17; PMID 26921242, 17199038, 25036634, 26942680, 28377371, 33961781, 21516116, 25416956, 31515488, 32296183, 26186194]; MIS18BP1 [HINT, IntAct, Lit-BM-17; PMID 17199038, 28059702, 28377371, 33961781, 26186194]; NUP62 [HuRI, IntAct; PMID 25416956, 32296183]; OIP5 [HINT, HuRI, IntAct; PMID 17199038, 26942680, 32296183]; TFIP11 [HuRI, IntAct; PMID 25416956, 32296183]; TPM3 [HINT, HuRI, IntAct; PMID 25910212, 25416956, 31515488, 32296183]

Intercellular roles and location: intracellular